Oxaloacetic Acid
organism not stated, Comparative Toxicogenomics Database, MeSH D062907

Interactions in context:
- PCK2 protein results in decreased carboxylation of Oxaloacetic Acid (PMID 16819824)
